Caption: The Pta-AckA acetate fermentation pathway generates AcP as an intermediate. Phosphotransacetylase (Pta) converts AcCoA to AcP by substituting CoA for inorganic phosphate (Pi). Acetate kinase (AckA) converts AcP to acetate, generating an ATP in the process. This pathway is reversible.
Paper: Post-translational Protein Acetylation: An Elegant Mechanism for Bacteria to Dynamically Regulate Metabolic Functions. David G. Christensen, et al. Front Microbiol. 2019;10:1604. PMC6640162, F2
Pathway figure: The Pta-AckA acetate fermentation pathway generates AcP as an intermediate
